GUD1 (SGD:S000002397)
Organism: Saccharomyces cerevisiae S288C
Type: Gene Ontology causal activity model

Annotated activities:
- GUD1 has guanine deaminase activity [PMID 15565584]
- GUD1 acts in guanine catabolic process [PMID 10542258]
- GUD1 has zinc ion binding [PMID 30358795]
Other statements:
- GUD1 (located in cytoplasm) [PMID 14562095]